MNXR178073: long-chain-alcohol O-fatty-acyltransferase

Reaction: a-long-chain-alcohol + ACYL-COA = Long-Chain-Esters + CoA
Not balanced or not checked.
Compounds:
- a-long-chain-alcohol (MNXM490924; seedM:cpd29629)
- ACYL-COA (MNXM491059; seedM:cpd22234), C22H31N7O17P3S*, charge -4, SMILES [*]C(=O)SCCNC(=O)CCNC(=O)[C@H](O)C(C)(C)COP(=O)([O-])OP(=O)([O-])OC[C@H]1O[C@@H](N2C=NC3=C(N)N=CN=C32)[C@H](O)[C@@H]1OP(=O)([O-])[O-]
- Long-Chain-Esters (MNXM528007; seedM:cpd27423), C2H2O2*2, charge 0, SMILES [*]COC([*])=O
- CoA (MNXM727276; chebi:57287), C21H32N7O16P3S, charge -4, SMILES CC(C)(COP(=O)([O-])OP(=O)([O-])OC[C@H]1O[C@@H](N2C=NC3=C2N=CN=C3N)[C@H](O)[C@@H]1OP(=O)([O-])[O-])[C@@H](O)C(=O)NCCC(=O)NCCS
EC numbers: 2.3.1.75 (long-chain-alcohol O-fatty-acyltransferase)

The same reaction in each source database:
- ModelSEED rxn27508 (long-chain-alcohol O-fatty-acyltransferase; 2.3.1.75-RXN.r; Wax synthase): ACYL-COA + a-long-chain-alcohol = CoA + Long-Chain-Esters
